a C2-C8-saturated long-chain fatty acyl-[ACP] (cpd42449) in ModelSEED biochemistry

Consumed in:
- 3 O2 + 2 Reduced flavodoxin + a C2-C8-saturated long-chain fatty acyl-[ACP] <=> 3 H2O + 3 H+ + RCHO + 2 Oxidized flavodoxin + 6-carboxyhexanoyl-[ACP] (rxn53371)
- O2 + Reduced flavodoxin + a C2-C8-saturated long-chain fatty acyl-[ACP] <=> H2O + H+ + Oxidized flavodoxin + a (7S)-7-hydroxy-C2-C8-saturated long-chain fatty acyl-[ACP] (rxn53393)